Pathway figure: Thiol-based redox switches in prokaryotes
Paper: Thiol-based redox switches in prokaryotes. Melanie Hillion, et al. Biol Chem. ;396(5):415-444. PMC4438307, F4

Caption: The PerR repressor is proposed to sense O2, O2− and H2O2 by oxidation of two His residues in the conserved regulatory Fe-binding site leading to 2-oxo-His generation. This causes PerR inactivation and derepression of the PerR regulon genes. The PerR regulon controls genes for an anaerobic oxygen and ROS detoxification pathway, including the oxygen-reducing flavodiiron proteins (fprA2), reverse rubrerythrins and peroxidases (rbr3A, rbr3B), peroxiredoxin (bcp), thiol peroxidase (tpx), glutathione peroxidase (bsa2), glutaredoxin (grx), superoxide-reducing desulfoferrodoxin (dfx), rubredoxin (rd) and the NADH-dependent rubredoxin oxidoreductase (nror). Examples for PerR regulon genes of C. acetobutylicum and their functions are also listed in .
